Pathway: tRNA modification
Organism: Verminephrobacter eiseniae (strain EF01-2)

Class: tRNA modification

Member: tRNA-cytidine(32) 2-sulfurtransferase, gene ttcA (Veis_1463), UniProt A1WHW6, EC 2.8.1.-
  cytidine(32) in tRNA + S-sulfanyl-L-cysteinyl-[cysteine desulfurase] + AH2 + ATP => 2-thiocytidine(32) in tRNA + L-cysteinyl-[cysteine desulfurase] + A + AMP + diphosphate + H(+) [RHEA:57048]
  Cofactors: Mg(2+), [4Fe-4S] cluster
  Location: Cytoplasm
  Evidence for the pathway: by sequence model
